RHEA:33375: a 1-acylglycerone 3-phosphate + NADPH + H(+) = a 1-acyl-sn-glycero-3-phosphate + NADP(+)

Left side:
- a 1-acylglycerone 3-phosphate [1-acylglycerone 3-phosphate(2−)]: CHEBI:57534; formula C4H4O7PR, charge -2; SMILES *C(=O)OCC(=O)COP(=O)([O-])[O-]
- NADPH [NADPH(4−)]: CHEBI:57783; formula C21H26N7O17P3, charge -4; SMILES NC(=O)C1=CN([C@@H]2O[C@H](COP(=O)([O-])OP(=O)([O-])OC[C@H]3O[C@@H](n4cnc5c(N)ncnc54)[C@H](OP(=O)([O-])[O-])[C@@H]3O)[C@@H](O)[C@H]2O)C=CC1
- H(+) [hydron]: CHEBI:15378; formula H, charge 1; SMILES [H+]
Right side:
- a 1-acyl-sn-glycero-3-phosphate [1-acyl-sn-glycerol 3-phosphate(2−)]: CHEBI:57970; formula C4H6O7PR, charge -2; SMILES *C(=O)OC[C@@H](O)COP(=O)([O-])[O-]
- NADP(+) [NADP(3−)]: CHEBI:58349; formula C21H25N7O17P3, charge -3; SMILES NC(=O)c1ccc[n+]([C@@H]2O[C@H](COP(=O)([O-])OP(=O)([O-])OC[C@H]3O[C@@H](n4cnc5c(N)ncnc54)[C@H](OP(=O)([O-])[O-])[C@@H]3O)[C@@H](O)[C@H]2O)c1
Reaction SMILES (left to right): *C(=O)OCC(=O)COP(=O)([O-])[O-].NC(=O)C1=CN([C@@H]2O[C@H](COP(=O)([O-])OP(=O)([O-])OC[C@H]3O[C@@H](N4C=NC5=C4N=CN=C5N)[C@H](OP(=O)([O-])[O-])[C@@H]3O)[C@@H](O)[C@H]2O)C=CC1.[H+]>>*C(=O)OC[C@@H](O)COP(=O)([O-])[O-].NC(=O)C1=CC=C[N+]([C@@H]2O[C@H](COP(=O)([O-])OP(=O)([O-])OC[C@H]3O[C@@H](N4C=NC5=C4N=CN=C5N)[C@H](OP(=O)([O-])[O-])[C@@H]3O)[C@@H](O)[C@H]2O)=C1
Status: approved, chemically balanced.
General form of 1 reaction(s):
- 1-hexadecanoyl-sn-glycero-3-phosphate + NADP(+) = 1-hexadecanoylglycerone 3-phosphate + NADPH + H(+) (RHEA:17341)

Enzymes curated in Swiss-Prot (2 proteins, 2 organisms):
- Saccharomyces cerevisiae (strain ATCC 204508 / S288c) (Baker's yeast): AYR1, NADPH-dependent 1-acyldihydroxyacetone phosphate reductase (P40471; physiological direction left-to-right; experimental; PMID:10617610)
- Schizosaccharomyces pombe (strain 972 / ATCC 24843) (Fission yeast): ayr1, NADPH-dependent 1-acyldihydroxyacetone phosphate reductase (Q09851; physiological direction left-to-right; by similarity)

Literature: PMID:19531354, PMID:9295290, PMID:10617610
